# Octadecanoic acid
KEGG compound C01530
Also called: Stearate; Stearic acid

Properties
* Formula: C18H36O2
* Exact mass: 284.2715
* Mol weight: 284.48

Reactions
* Octadecanoyl-[acyl-carrier protein] + H2O <=> Acyl-carrier protein + Octadecanoic acid (R08163, EC 3.1.2.14)
* Stearoyl-CoA + H2O <=> CoA + Octadecanoic acid (R08174, EC 3.1.2.2)
* ATP + Octadecanoic acid <=> Diphosphate + (Stearoyl)adenylate (R12393, EC 6.2.1.57)
* ATP + Octadecanoic acid + Peptidyl-carrier protein <=> AMP + Diphosphate + Stearoyl-[(hydroxy)phthioceranic acid synthase] (R12395, EC 6.2.1.57)

Pathways
* Fatty acid biosynthesis (map00061)
* Biosynthesis of unsaturated fatty acids (map01040)
* Biosynthesis of plant secondary metabolites (map01060)
* Metabolic pathways (map01100)
* Phototransduction - fly (map04745)

Classification
* Compounds with biological roles > Lipids > Fatty acids > Saturated fatty acids
* Lipids > FA  Fatty acyls > FA01 Fatty Acids and Conjugates > FA0101 Straight chain fatty acids
* Phytochemical compounds > Fatty acids related compounds > Fatty acids > Saturated fatty acids

Comment
* Same as: D00119

Cross-references
* CAS: 57-11-4
* PubChem: 4692
* ChEBI: 25629 28842
* LIPIDMAPS: LMFA01010018
* KNApSAcK: C00001238 C00032087
* PDB-CCD: STE[PDBj]
* J-GLOBAL: J1.379J
